Transport, extracellular in Homo sapiens (part 14 of 22)
Subsystem of Recon3D, a genome-scale metabolic model of Homo sapiens, version 3.01. It holds 2851 reactions and 317 genes.

1686. Transport of 5, 6-EET, Diffusion
   5,6-Epoxy-8,11,14-eicosatrienoic Acid [cytosol] <=> 5,6-Epoxy-8,11,14-eicosatrienoic Acid [extracellular space]
   Note: no evidence for such reaction,diffusion is assumed.

1687. Transport of 8, 9-EET, Diffusion
   8,9-Epoxyeicosatrienoic Acid [cytosol] <=> 8,9-Epoxyeicosatrienoic Acid [extracellular space]
   Note: no evidence for such reaction,diffusion is assumed.

1688. Transport of 8, 9-EET, Active Transport
   H2O [cytosol] + ATP [cytosol] + 8,9-Epoxyeicosatrienoic Acid [cytosol] => H+ [cytosol] + ADP [cytosol] + Orthophosphate [cytosol] + 8,9-Epoxyeicosatrienoic Acid [extracellular space]
   Evidence: PMID 9831619, 5555776, 23104810
   Note: Energy required for efflux of long chain fatty acids. We surmised that E. coli already possesses the ability to secrete FFA via native drug efflux pumps or other transport machinery and sought to identify the genes responsible in this study such that they could be overexpressed to allow improved production of FFA.

1689. Transport of 9 (10)-Epome, Active Transport
   H2O [cytosol] + ATP [cytosol] + 9,10-Epoxyoctadecenoic acid (9(10)-EpOME) [cytosol] => H+ [cytosol] + ADP [cytosol] + Orthophosphate [cytosol] + 9,10-Epoxyoctadecenoic acid (9(10)-EpOME) [extracellular space]
   Evidence: PMID 9831619, 5555776, 23104810
   Note: Energy required for efflux of long chain fatty acids. We surmised that E. coli already possesses the ability to secrete FFA via native drug efflux pumps or other transport machinery and sought to identify the genes responsible in this study such that they could be overexpressed to allow improved production of FFA.

1690. Transport of 9 (10)-Epome, Diffusion
   9,10-Epoxyoctadecenoic acid (9(10)-EpOME) [cytosol] <=> 9,10-Epoxyoctadecenoic acid (9(10)-EpOME) [extracellular space]
   Note: no evidence for such reaction,diffusion is assumed.

1691. Transport of 12 (13)-Epome, FATP
   H2O [cytosol] + ATP [cytosol] + (9Z)-12,13-Epoxyoctadecenoic acid (12(13)-EpOME) [cytosol] => H+ [cytosol] + ADP [cytosol] + Orthophosphate [cytosol] + (9Z)-12,13-Epoxyoctadecenoic acid (12(13)-EpOME) [extracellular space]
   Evidence: PMID 9831619, 5555776, 23104810
   Note: Energy required for long chain fatty acid efflux. We surmised that E. coli already possesses the ability to secrete FFA via native drug efflux pumps or other transport machinery and sought to identify the genes responsible in this study such that they could be overexpressed to allow improved production of FFA

1692. Transport of 12 (13)-Epome, Diffusion
   (9Z)-12,13-Epoxyoctadecenoic acid (12(13)-EpOME) [cytosol] <=> (9Z)-12,13-Epoxyoctadecenoic acid (12(13)-EpOME) [extracellular space]

1693. Transport of 6-Oxo-Prostaglandin F1Alpha, Intracellular
   6-Oxo-Prostaglandin F1Alpha [endoplasmic reticulum] <=> 6-Oxo-Prostaglandin F1Alpha [cytosol]
   Note: no evidence for such reaction,diffusion is assumed.

1694. Transport of 5Beta-Cholestane-3Alpha, 7Alpha, 12Alpha, 24S, 25-Pentol, Active Transport
   H2O [cytosol] + ATP [cytosol] + 5Beta-Cholestane-3Alpha,7Alpha,12Alpha,24S,25-Pentol [cytosol] => H+ [cytosol] + ADP [cytosol] + Orthophosphate [cytosol] + 5Beta-Cholestane-3Alpha,7Alpha,12Alpha,24S,25-Pentol [extracellular space]
   Genes: ABCB11 or ABCC3 or ABCC11
   Note: bile acid transport by ABC transporter

1695. Active Transport of 8-Dehydrocholesterol
   H2O [cytosol] + ATP [cytosol] + 8-Dehydrocholesterol [cytosol] => H+ [cytosol] + ADP [cytosol] + Orthophosphate [cytosol] + 8-Dehydrocholesterol [extracellular space]
   Note: no evidence for such reaction, transport mechanism similar to cholesterol is assumed.

1696. Transport of 8-Dehydrocholesterol, Diffusion
   8-Dehydrocholesterol [cytosol] <=> 8-Dehydrocholesterol [extracellular space]

1697. Transport of Acetyl-Alanine
   N-Acetyl-L-Alanine [cytosol] <=> N-Acetyl-L-Alanine [extracellular space]
   Note: no evidence for such reaction, similar transport as alanine is assumed.

1698. Transport of N-Acetyl-L-Asparagine
   N-Acetyl-L-Asparagine [cytosol] <=> N-Acetyl-L-Asparagine [extracellular space]
   Note: no evidence for such reaction,diffusion is assumed.

1699. Transport for Beta-Hydroxy-Beta-Methylbutyrate
   Beta-Hydroxy-Beta-Methylbutyrate [cytosol] <=> Beta-Hydroxy-Beta-Methylbutyrate [extracellular space]
   Note: no evidence for such reaction,diffusion is assumed.

1700. Transport of 6-Trans-Leukotriene B4, Active Transport
   H2O [cytosol] + ATP [cytosol] + 6-Trans-Leukotriene B4 (5S,12R-Dihydroxy-6E,8E,10E,14Z-Eicosatetraenoic Acid) [cytosol] => H+ [cytosol] + ADP [cytosol] + Orthophosphate [cytosol] + 6-Trans-Leukotriene B4 (5S,12R-Dihydroxy-6E,8E,10E,14Z-Eicosatetraenoic Acid) [extracellular space]
   Evidence: PMID 7966417
   Note: The transport of leukotriene C4 (LTC4) in membrane vesicles prepared from KCP-4 cells was facilitated by an ATP-dependent pump that appeared very similar to the GS-X pump. Transport mechanism similar to LTC4 is assumed.

1701. Transport of (8Z, 11Z, 14Z)-Eicosatrienoic Acid, Active Transport
   H2O [cytosol] + ATP [cytosol] + (8Z,11Z,14Z)-Eicosatrienoic Acid [cytosol] => H+ [cytosol] + ADP [cytosol] + Orthophosphate [cytosol] + (8Z,11Z,14Z)-Eicosatrienoic Acid [extracellular space]
   Evidence: PMID 24653705, 9831619, 5555776, 23104810
   Note: energy required for efflux of long chain fatty acids. We surmised that E. coli already possesses the ability to secrete FFA via native drug efflux pumps or other transport machinery and sought to identify the genes responsible in this study such that they could be overexpressed to allow improved production of FFA.

1702. Transport of Cis, Cis-11, 14-Eicosadienoyl Coenzyme A, Active Transport
   H2O [cytosol] + ATP [cytosol] + Cis,Cis-11,14-Eicosadienoic Acid [cytosol] => H+ [cytosol] + ADP [cytosol] + Orthophosphate [cytosol] + Cis,Cis-11,14-Eicosadienoic Acid [extracellular space]
   Evidence: PMID 24653705, 9831619, 5555776, 23104810
   Note: energy required for efflux of long chain fatty acids. We surmised that E. coli already possesses the ability to secrete FFA via native drug efflux pumps or other transport machinery and sought to identify the genes responsible in this study such that they could be overexpressed to allow improved production of FFA.

1703. Transport of Cis, Cis-11, 14-Eicosadienoyl Coenzyme A, Diffusion
   Cis,Cis-11,14-Eicosadienoic Acid [cytosol] <=> Cis,Cis-11,14-Eicosadienoic Acid [extracellular space]
   Note: no evidence for such reaction,diffusion is assumed.

1704. Transport of Androsterone Sulfate
   Androsterone Sulfate [cytosol] <=> Androsterone Sulfate [extracellular space]
   Evidence: PMID 20649839, 16317684

1705. Transport of 5, 12, 20-Trihete, Active Transport
   H2O [cytosol] + ATP [cytosol] + 5,12,20-Trihete [cytosol] => H+ [cytosol] + ADP [cytosol] + Orthophosphate [cytosol] + 5,12,20-Trihete [extracellular space]
   Evidence: PMID 7966417
   Note: The transport of leukotriene C4 (LTC4) in membrane vesicles prepared from KCP-4 cells was facilitated by an ATP-dependent pump that appeared very similar to the GS-X pump. Transport mechanism similar to LTC4 is assumed.

1706. Transport of Leukotriene B5, Active Transport
   H2O [cytosol] + ATP [cytosol] + Leukotriene B5 [cytosol] => H+ [cytosol] + ADP [cytosol] + Orthophosphate [cytosol] + Leukotriene B5 [extracellular space]
   Evidence: PMID 7966417
   Note: The transport of leukotriene C4 (LTC4) in membrane vesicles prepared from KCP-4 cells was facilitated by an ATP-dependent pump that appeared very similar to the GS-X pump. Transport mechanism similar to LTC4 is assumed.

1707. Extracellular Transport of Cortisone
   Cortisone [cytosol] <=> Cortisone [extracellular space]
   Evidence: PMID 20649839, 16317684

1708. Transport of Dodecanedioic Acid by FATP
   H2O [cytosol] + ATP [cytosol] + Dodecanedioic Acid [cytosol] => H+ [cytosol] + ADP [cytosol] + Orthophosphate [cytosol] + Dodecanedioic Acid [extracellular space]
   Evidence: PMID 24653705, 9831619, 5555776, 23104810
   Note: ABC transport for long chain fatty acids

1709. Transport of Dodecanedioic Acid by Diffusion
   Dodecanedioic Acid [cytosol] <=> Dodecanedioic Acid [extracellular space]

1710. Transport of N-Formimidoyl-L-Glutamate
   N-Formimidoyl-L-Glutamate [cytosol] <=> N-Formimidoyl-L-Glutamate [extracellular space]
   Note: no evidence for such reaction,diffusion is assumed.

1711. Transport of Galactitol
   Galactitol [cytosol] <=> Galactitol [extracellular space]
   Note: no evidence for such reaction,diffusion is assumed.

1712. Transport of D-Glycerate, Diffusion
   D-Glycerate [cytosol] <=> D-Glycerate [extracellular space]
   Evidence: PMID 9776
   Note: no evidence for such reaction, transport mechanism similar to glycerol is assumed. Glycerol appeared to be transported by two mechanisms: (i) by facilitated diffusion with permeability depending on glycerol concentration, and (ii) by an unspecific pathway, presumably representing the diffusion of individual glycerol molecules through the membrane with permeability independent of glycerol concentration.

1713. Transport of Glycerol-2-Phosphate
   2 H+ [cytosol] + Glycerol 2-Phosphate [cytosol] <=> 2 H+ [extracellular space] + Glycerol 2-Phosphate [extracellular space]
   Note: no evidence found for such transport. Glycerol-2-phosphate is a charged molecule, so proton symport is suggested

1714. Diffusion of Glycolate
   Glycolate [cytosol] <=> Glycolate [extracellular space]
   Note: Glycolic acid (or hydroxyacetic acid) is the smallest alpha-hydroxy acid (AHA). In its pure form, glycolic acid is a colorless crystalline solid. Due to its excellent capability to penetrate skin, glycolic acid finds applications in skin care products, most often as a chemical peel. Glycolic acid is also used for tattoo removal. (HMDB00115). No evidence for such reaction, diffusion is assumed.

1715. Transport of Hexadecanediocacid by FATP
   H2O [cytosol] + ATP [cytosol] + Hexadecanediocacid [cytosol] => H+ [cytosol] + ADP [cytosol] + Orthophosphate [cytosol] + Hexadecanediocacid [extracellular space]
   Evidence: PMID 24653705, 9831619, 5555776, 23104810
   Note: energy involved in long chain fatty acid efflux. We surmised that E. coli already possesses the ability to secrete FFA via native drug efflux pumps or other transport machinery and sought to identify the genes responsible in this study such that they could be overexpressed to allow improved production of FFA.

1716. Transport of Hexadecanediocacid by Diffusion
   Hexadecanediocacid [cytosol] <=> Hexadecanediocacid [extracellular space]
   Evidence: PMID 10331655, 11478366
   Note: free fatty acids transported by simple diffusion, fatty acid transport proteins may be involved. Depends on the physiological concentration of these fatty acids.

1717. Transport of Homogentisate
   Homogentisate [cytosol] <=> Homogentisate [extracellular space]
   Note: no evidence for such reaction,diffusion is assumed.

1718. Transport of Homocitrulline
   Homocitrulline [cytosol] <=> Homocitrulline [extracellular space]
   Note: no evidence for such reaction,diffusion is assumed.

1719. 3- (3-Hydroxyphenyl)Propionate Transport via Proton Symport, Reversible into Caco 2 Cells
   H+ [extracellular space] + 3-(3-Hydroxy-Phenyl)Propionate [extracellular space] <=> H+ [cytosol] + 3-(3-Hydroxy-Phenyl)Propionate [cytosol]
   Evidence: PMID 15479001, 12663291, 12739169
   Note: It was previously reported that m-coumaric acid, m-hydroxyphenylpropionic acid (mHPP), and 3,4-dihydroxyphenylpropionic acid (DHPP) are major metabolites of ingested caffeic acid formed by gut microflora and would be transported by the monocarboxylic acid transporter (MCT).

1720. Transport of Hexanoate, Cytosol
   Hexanoyl Coenzyme A (N-C6:0Coenzyme A) [cytosol] <=> Hexanoyl Coenzyme A (N-C6:0Coenzyme A) [extracellular space]

1721. Transport of Indole-3-Acetate
   Indole-3-Acetate [cytosol] <=> Indole-3-Acetate [extracellular space]
   Note: no evidence for such reaction, diffusion is assumed.

1722. Transport of W-Carboxy Leukotriene B4, Active Transport
   H2O [cytosol] + ATP [cytosol] + W-Carboxy Leukotriene B4 [cytosol] => H+ [cytosol] + ADP [cytosol] + Orthophosphate [cytosol] + W-Carboxy Leukotriene B4 [extracellular space]
   Evidence: PMID 7966417
   Note: The transport of leukotriene C4 (LTC4) in membrane vesicles prepared from KCP-4 cells was facilitated by an ATP-dependent pump that appeared very similar to the GS-X pump. Transport mechanism similar to LTC4 is assumed.

1723. Transport of W-Hydroxyl Leukotriene B4, Intracellular Transport
   H2O [endoplasmic reticulum] + ATP [endoplasmic reticulum] + W-Hydroxyl Leukotriene B4 [endoplasmic reticulum] => ADP [endoplasmic reticulum] + H+ [endoplasmic reticulum] + Orthophosphate [endoplasmic reticulum] + W-Hydroxyl Leukotriene B4 [cytosol]
   Evidence: PMID 7966417
   Note: The transport of leukotriene C4 (LTC4) in membrane vesicles prepared from KCP-4 cells was facilitated by an ATP-dependent pump that appeared very similar to the GS-X pump. Transport mechanism similar to LTC4 is assumed.

1724. Transport of W-Hydroxyl Leukotriene B4, Active Transport
   H2O [cytosol] + ATP [cytosol] + W-Hydroxyl Leukotriene B4 [cytosol] => H+ [cytosol] + ADP [cytosol] + Orthophosphate [cytosol] + W-Hydroxyl Leukotriene B4 [extracellular space]
   Evidence: PMID 7966417
   Note: The transport of leukotriene C4 (LTC4) in membrane vesicles prepared from KCP-4 cells was facilitated by an ATP-dependent pump that appeared very similar to the GS-X pump. Transport mechanism similar to LTC4 is assumed.

1725. Transport of L-Pipecolic Acid by Sodium Symport, Extracellular
   Sodium [cytosol] + L-Pipecolic Acid [cytosol] <=> Sodium [extracellular space] + L-Pipecolic Acid [extracellular space]
   Evidence: PMID 7464982

1726. Transport of Lathosterol, Energy Dependant
   H2O [cytosol] + ATP [cytosol] + 5Alpha-Cholest-7-En-3Beta-Ol [cytosol] => H+ [cytosol] + ADP [cytosol] + Orthophosphate [cytosol] + 5Alpha-Cholest-7-En-3Beta-Ol [extracellular space]
   Note: no evidence for such reaction,similar transport mechanism is assumed, as Lathosterol is cholesterol precursor.

1727. Transport of Lathosterol, Diffusion
   5Alpha-Cholest-7-En-3Beta-Ol [cytosol] <=> 5Alpha-Cholest-7-En-3Beta-Ol [extracellular space]
   Note: no evidence for such reaction,diffusion is assumed.

1728. Transport of (R)-Mevalonate
   (R)-Mevalonate [cytosol] <=> (R)-Mevalonate [extracellular space]
   Evidence: PMID 3643925
   Note: The transport of mevalonate resembled that of other anions in that it was inhibitable by DIDS. It seems unlikely that this transport requires gradients of K+, H, or Na+ because the ionophores valinomycin (40), 1799 (41), and monensin (40) had little effect on transport activity. We have not yet determined if other ions are required for the enhanced mevalonate uptake. Definitive proof for the expression of a transporter (in contrast to increased cellular metabolism or decreased mevalonate efflux) and its detailed characterization will require uncoupling transport and metabolic processes by part

1729. Transport of N-Acetyl-L-Aspartate
   3 Sodium [cytosol] + N-Acetyl-L-Aspartate [cytosol] <=> 3 Sodium [extracellular space] + N-Acetyl-L-Aspartate [extracellular space]
   Evidence: PMID 15836629
   Note: We investigated in the present study the transport characteristics of N-acetyl-L-aspartate in primary cultures of astrocytes from rat cerebral cortex and the involvement of NA+-coupled high-affinity carboxylate transporter NaC3 (formerly known as NaDC3) responsible for N-acetyl-L-aspartate transport. NA+-activation kinetics revealed that the NA+ to-N-acetyl-L-aspartate stoichiometry was 3 : 1 and concentration of Na+ necessary for half-maximal transport (KNA m) was 70 mm. NA+-dependent N-acetyl-L-aspartate transport was competitively inhibited by succinate with an inhibitory constant (Ki) of 1

1730. Transport of N- (Omega)-Hydroxyarginine, Diffusion
   N-(Omega)-Hydroxyarginine [cytosol] <=> N-(Omega)-Hydroxyarginine [extracellular space]
   Note: no evidence for such reaction,diffusion is assumed.

1731. Transport of Oxaloacetate, Proton Symport
   H+ [cytosol] + Oxaloacetate [cytosol] <=> H+ [extracellular space] + Oxaloacetate [extracellular space]
   Evidence: PMID 10722937
   Note: I therefore point out that, if only oxaloacetate is to be transported from the mitochondrial matrix to the cytosol, then it is necessary to also make use of other carrier proteins in the inner mitochondrial membrane, namely, the dicarboxylate transporter and the phosphate transporter.

1732. Transport of Phenylacetate by Diffusion
   Phenylacetate [cytosol] <=> Phenylacetate [extracellular space]
   Note: no evidence for such reaction,diffusion is assumed.

1733. Transport of Erythro-5-Hydroxy-L-Lysinium, Diffusion
   Erythro-5-Hydroxy-L-Lysine [cytosol] <=> Erythro-5-Hydroxy-L-Lysine [extracellular space]
   Note: no evidence for such reaction,diffusion is assumed.

1734. Transport of O-Phospho-L-Serine, Diffusion
   O-Phospho-L-Serine [cytosol] <=> O-Phospho-L-Serine [extracellular space]
   Note: no evidence for such reaction,diffusion is assumed.

1735. Transport of L-Saccharopinate, Extracellular
   L-Saccharopinate [cytosol] <=> L-Saccharopinate [extracellular space]
   Note: no evidence for such reaction,diffusion is assumed.

1736. Transport of Sebacic Acid by Diffusion
   Sebacicacid [cytosol] <=> Sebacicacid [extracellular space]
   Note: simple diffusion of fatty acids freely across membranes

1737. Transport of Suberic Acid by Diffusion
   Suberic Acid [cytosol] <=> Suberic Acid [extracellular space]
   Note: simple diffusion of fatty acids freely across membranes

1738. Transport of Cis-5, 8-Tetradecadienoic Acid, Active Transport
   H2O [cytosol] + ATP [cytosol] + Cia-5,8, Tetradecadienoic Acid [cytosol] => H+ [cytosol] + ADP [cytosol] + Orthophosphate [cytosol] + Cia-5,8, Tetradecadienoic Acid [extracellular space]
   Evidence: PMID 24653705, 9831619, 5555776, 23104810
   Note: energy required for efflux of long chain fatty acids. We surmised that E. coli already possesses the ability to secrete FFA via native drug efflux pumps or other transport machinery and sought to identify the genes responsible in this study such that they could be overexpressed to allow improved production of FFA.

1739. Transport of Cis-5, 8-Tetradecadienoic Acid, Diffusion
   Cia-5,8, Tetradecadienoic Acid [cytosol] <=> Cia-5,8, Tetradecadienoic Acid [extracellular space]
   Note: no evidence for such reaction,diffusion is assumed.

1740. Transport of L-Threonate by Active Transport
   H2O [cytosol] + ATP [cytosol] + L-Threonate [cytosol] => H+ [cytosol] + ADP [cytosol] + Orthophosphate [cytosol] + L-Threonate [extracellular space]
   Evidence: PMID 10420182
   Note: It is of interest therefore that Ortwerth et al.19 demonstrated the rapid transport of another sugar alcohol (threitol) out of the lens in vitro.

1741. Transport of N6, N6, N6-Trimethyl-L-Lysine, Diffusion
   N6,N6,N6-Trimethyl-L-Lysine [cytosol] <=> N6,N6,N6-Trimethyl-L-Lysine [extracellular space]
   Note: no evidence for such reaction,diffusion is assumed.

1742. Active Transport of Tetradecenoate (N-C14:1)
   H2O [cytosol] + ATP [cytosol] + 9E-Tetradecenoic Acid (N-C14:1) [cytosol] => H+ [cytosol] + ADP [cytosol] + Orthophosphate [cytosol] + 9E-Tetradecenoic Acid (N-C14:1) [extracellular space]
   Evidence: PMID 24653705, 9831619, 5555776, 23104810
   Note: transport of long chain fatty acids, energy dependant. We surmised that E. coli already possesses the ability to secrete FFA via native drug efflux pumps or other transport machinery and sought to identify the genes responsible in this study such that they could be overexpressed to allow improved production of FFA.

1743. Transport of Tetradecenoate (N-C14:1), Diffusion
   9E-Tetradecenoic Acid (N-C14:1) [cytosol] <=> 9E-Tetradecenoic Acid (N-C14:1) [extracellular space]
   Note: transport of long chain fatty acids by diffusion

1744. Transport of Thromboxane B2
   H2O [cytosol] + ATP [cytosol] + Thromboxane B2 [cytosol] => H+ [cytosol] + ADP [cytosol] + Orthophosphate [cytosol] + Thromboxane B2 [extracellular space]
   Evidence: PMID 15070098
   Note: ATP-dependent transport of a novel thromboxane A2 receptor antagonist, [2-(4-chlorophenylsulfonylaminomethyl)indan-5-yl]acetate (Z-335) and its xenobiotic taurine conjugate (Z-335-Tau) by rat bile canalicular membrane vesicles. Thromboxane B2 transport similar to Thromboxane A2 is assumed.

1745. Transport of Urocanate
   Urocanate [cytosol] <=> Urocanate [extracellular space]
   Note: no evidence for such reaction,diffusion is assumed.

1746. Transport of Acetyl Isoleucine, Extracellular
   Acetyl Isoleucine (Chemspider Id: 9964364) [cytosol] <=> Acetyl Isoleucine (Chemspider Id: 9964364) [extracellular space]
   Note: no evidence for such reaction, diffusion is assumed.

1747. Transport of Acetyl Leucine, Extracellular
   N-Acetylleucine [cytosol] <=> N-Acetylleucine [extracellular space]
   Note: no evidence for such reaction, diffusion is assumed.

1748. Transport of Acetyl Homoserine, Extracellular
   Acetylhomoserine [cytosol] <=> Acetylhomoserine [extracellular space]
   Note: no evidence for such reaction, diffusion is assumed.

1749. Transport of Phenylacetylglycine, Extracellular
   Phenylacetylglycine [cytosol] <=> Phenylacetylglycine [extracellular space]

1750. Transport of Estriol
   H2O [cytosol] + ATP [cytosol] + Estriol [cytosol] => H+ [cytosol] + ADP [cytosol] + Orthophosphate [cytosol] + Estriol [extracellular space]
   Note: bile constituent

1751. HMR 9176
   Estriol [cytosol] <=> Estriol [extracellular space]

1752. Transport of Laurate by Active Transport
   H2O [cytosol] + ATP [cytosol] + Dodecanoic Acid [cytosol] => H+ [cytosol] + ADP [cytosol] + Orthophosphate [cytosol] + Dodecanoic Acid [extracellular space]
   Evidence: PMID 23104810
   Note: energy required for efflux of long chain fatty acids. We surmised that E. coli already possesses the ability to secrete FFA via native drug efflux pumps or other transport machinery and sought to identify the genes responsible in this study such that they could be overexpressed to allow improved production of FFA.

1753. Transport of Laurate into Extracellular Space
   Dodecanoic Acid [cytosol] <=> Dodecanoic Acid [extracellular space]
   Genes: SLC27A2
   Evidence: PMID 24653705

1754. Secretion of Phenylacetylglycine
   Phenylacetylglycine [cytosol] => Phenylacetylglycine [extracellular space]
   Evidence: PMID 19072164
   Note: AH: Phenylacetylglycine is found in human urine (PMID:19072164). Somewhat debated in human, appears to be confused with phenylacetylglutamine sometimes (HMDB).

1755. Indole Uptake into the Liver
   Indole [extracellular space] => Indole [cytosol]
   Evidence: PMID 21343587
   Note: AH: Indole produced by gut bacteria in the lumen is converted to indoxyl sulfate in the liver.

1756. P-Cresol Uptake into the Liver
   P-Cresol [extracellular space] => P-Cresol [cytosol]
   Evidence: PMID 21343587
   Note: AH: p-cresol produced by gut bacteria in the lumen is converted to p-cresol sulfate in the liver.

1757. Transport of Trehalose, Reversible
   Trehalose [extracellular space] <=> Trehalose [cytosol]
   Evidence: PMID 12065209

1758. Transport of 16Alpha-Hydroxyestrone
   16Alpha-Hydroxyestrone [cytosol] <=> 16Alpha-Hydroxyestrone [extracellular space]
   Evidence: PMID 24870542
   Note: curation of Harvey. Addition of new rxns to Recon for enabling accurate whole-body physiology. Genes/proteins for the metabolic reactions occurance in the respective organ come from Human proteome data by Kim et al. Corresponding metabolites needed to be mentioned with transport reactions.

1759. Transport of Maltotetraose, Reversible
   Maltotetraose [extracellular space] <=> Maltotetraose [cytosol]
   Evidence: PMID 24870542
   Note: curation of Harvey. Addition of new rxns to Recon for enabling accurate whole-body physiology. Genes/proteins for the metabolic reactions occurance in the respective organ come from Human proteome data by Kim et al. Corresponding metabolites needed to be mentioned with transport reactions.

1760. Transport of 6,7-Dihydrobiopterin
   6,7-Dihydrobiopterin [cytosol] <=> 6,7-Dihydrobiopterin [extracellular space]
   Evidence: PMID 24870542
   Note: curation of Harvey. Addition of new rxns to Recon for enabling accurate whole-body physiology. Genes/proteins for the metabolic reactions occurance in the respective organ come from Human proteome data by Kim et al. Corresponding metabolites needed to be mentioned with transport reactions.

1761. Transport of 5,6,7,8-Tetrahydrobiopterin
   5,6,7,8-Tetrahydrobiopterin [cytosol] <=> 5,6,7,8-Tetrahydrobiopterin [extracellular space]
   Evidence: PMID 24870542
   Note: curation of Harvey. Addition of new rxns to Recon for enabling accurate whole-body physiology. Genes/proteins for the metabolic reactions occurance in the respective organ come from Human proteome data by Kim et al. Corresponding metabolites needed to be mentioned with transport reactions.

1762. Transport of AlaArgCys, Extracellular
   H+ [extracellular space] + Alanyl-Arginyl-Cysteine [extracellular space] <=> H+ [cytosol] + Alanyl-Arginyl-Cysteine [cytosol]
   Genes: SLC15A1 or SLC15A2

1763. Transport of AlaArgGly, Extracellular
   H+ [extracellular space] + Alanyl-Arginyl-Glycine [extracellular space] <=> H+ [cytosol] + Alanyl-Arginyl-Glycine [cytosol]
   Genes: SLC15A1 or SLC15A2

1764. Transport of AlaAsnLeu, Extracellular
   H+ [extracellular space] + Alanyl-Asparaginyl-Leucine [extracellular space] <=> H+ [cytosol] + Alanyl-Asparaginyl-Leucine [cytosol]
   Genes: SLC15A1 or SLC15A2

1765. Transport of AlaGlyLys, Extracellular
   H+ [extracellular space] + Alanyl-Glycyl-Lysine [extracellular space] <=> H+ [cytosol] + Alanyl-Glycyl-Lysine [cytosol]
   Genes: SLC15A1 or SLC15A2

1766. Transport of AlaHisAla, Extracellular
   H+ [extracellular space] + Alanyl-Histidyl-Alanine [extracellular space] <=> H+ [cytosol] + Alanyl-Histidyl-Alanine [cytosol]
   Genes: SLC15A1 or SLC15A2

1767. Transport of AlaLysThr, Extracellular
   H+ [extracellular space] + Alanyl-Lysine-Threonine [extracellular space] <=> H+ [cytosol] + Alanyl-Lysine-Threonine [cytosol]
   Genes: SLC15A1 or SLC15A2

1768. Transport of ArgAlaAla, Extracellular
   H+ [extracellular space] + Arginyl-Alanyl-Alanine [extracellular space] <=> H+ [cytosol] + Arginyl-Alanyl-Alanine [cytosol]
   Genes: SLC15A1 or SLC15A2

1769. Transport of ArgAlaPhe, Extracellular
   H+ [extracellular space] + Arginyl-Alanine-Phenylalanine [extracellular space] <=> H+ [cytosol] + Arginyl-Alanine-Phenylalanine [cytosol]
   Genes: SLC15A1 or SLC15A2

1770. Transport of ArgAlaThr, Extracellular
   H+ [extracellular space] + Arginyl-Alanyl-Threonine [extracellular space] <=> H+ [cytosol] + Arginyl-Alanyl-Threonine [cytosol]
   Genes: SLC15A1 or SLC15A2

1771. Transport of ArgArg, Extracellular
   H+ [extracellular space] + Arginyl-Arginine [extracellular space] <=> H+ [cytosol] + Arginyl-Arginine [cytosol]
   Genes: SLC15A1 or SLC15A2

1772. Transport of ArgArgLys, Extracellular
   H+ [extracellular space] + Arginyl-Arginyl-Lysine [extracellular space] <=> H+ [cytosol] + Arginyl-Arginyl-Lysine [cytosol]
   Genes: SLC15A1 or SLC15A2

1773. Transport of ArgArgMet, Extracellular
   H+ [extracellular space] + Arginyl-Arginyl-Metheonine [extracellular space] <=> H+ [cytosol] + Arginyl-Arginyl-Metheonine [cytosol]
   Genes: SLC15A1 or SLC15A2

1774. Transport of ArgCysGly, Extracellular
   H+ [extracellular space] + Arginyl-Cystinyl-Glycine [extracellular space] <=> H+ [cytosol] + Arginyl-Cystinyl-Glycine [cytosol]
   Genes: SLC15A1 or SLC15A2

1775. Transport of ArgCysSer, Extracellular
   H+ [extracellular space] + Arginyl-Cystinyl-Serine [extracellular space] <=> H+ [cytosol] + Arginyl-Cystinyl-Serine [cytosol]
   Genes: SLC15A1 or SLC15A2

1776. Transport of ArgGluGlu, Extracellular
   H+ [extracellular space] + Arginyl-Glutamyl-Glutamate [extracellular space] <=> H+ [cytosol] + Arginyl-Glutamyl-Glutamate [cytosol]
   Genes: SLC15A1 or SLC15A2

1777. Transport of ArgGluPro, Extracellular
   H+ [extracellular space] + Arginyl-Glutamyl-Proline [extracellular space] <=> H+ [cytosol] + Arginyl-Glutamyl-Proline [cytosol]
   Genes: SLC15A1 or SLC15A2

1778. Transport of ArgGlyGly, Extracellular
   H+ [extracellular space] + Arginyl-Glycyl-Glycine [extracellular space] <=> H+ [cytosol] + Arginyl-Glycyl-Glycine [cytosol]
   Genes: SLC15A1 or SLC15A2

1779. Transport of ArgHisThr, Extracellular
   H+ [extracellular space] + Arginyl-Histidyl-Threonine [extracellular space] <=> H+ [cytosol] + Arginyl-Histidyl-Threonine [cytosol]
   Genes: SLC15A1 or SLC15A2

1780. Transport of ArgLeuPhe, Extracellular
   H+ [extracellular space] + Arginyl-Leucyl-Phenylalanine [extracellular space] <=> H+ [cytosol] + Arginyl-Leucyl-Phenylalanine [cytosol]
   Genes: SLC15A1 or SLC15A2

1781. Transport of ArgLysAsp, Extracellular
   H+ [extracellular space] + Arginyl-Lysyl-Aspartate [extracellular space] <=> H+ [cytosol] + Arginyl-Lysyl-Aspartate [cytosol]
   Genes: SLC15A1 or SLC15A2

1782. Transport of ArgPheArg, Extracellular
   H+ [extracellular space] + Arginyl-Phenylalanine-Arginine [extracellular space] <=> H+ [cytosol] + Arginyl-Phenylalanine-Arginine [cytosol]
   Genes: SLC15A1 or SLC15A2

1783. Transport of ArgProMet, Extracellular
   H+ [extracellular space] + Arginyl-Prolyl-Methionine [extracellular space] <=> H+ [cytosol] + Arginyl-Prolyl-Methionine [cytosol]
   Genes: SLC15A1 or SLC15A2

1784. Transport of ArgProThr, Extracellular
   H+ [extracellular space] + Arginyl-Prolyl-Threonine [extracellular space] <=> H+ [cytosol] + Arginyl-Prolyl-Threonine [cytosol]
   Genes: SLC15A1 or SLC15A2

1785. Transport of ArgSerSer, Extracellular
   H+ [extracellular space] + Arginyl-Seryl-Serine [extracellular space] <=> H+ [cytosol] + Arginyl-Seryl-Serine [cytosol]
   Genes: SLC15A1 or SLC15A2

1786. Transport of ArgtyrVal, Extracellular
   H+ [extracellular space] + Argtyrval [extracellular space] <=> H+ [cytosol] + Argtyrval [cytosol]
   Genes: SLC15A1 or SLC15A2

1787. Transport of ArgValCys, Extracellular
   H+ [extracellular space] + Arginyl-Valyl-Cysteine [extracellular space] <=> H+ [cytosol] + Arginyl-Valyl-Cysteine [cytosol]
   Genes: SLC15A1 or SLC15A2

1788. Transport of ArgValTrp, Extracellular
   H+ [extracellular space] + Arginyl-Valyl-Tryptophan [extracellular space] <=> H+ [cytosol] + Arginyl-Valyl-Tryptophan [cytosol]
   Genes: SLC15A1 or SLC15A2

1789. Transport of AsnAsnArg, Extracellular
   H+ [extracellular space] + Asparaginyl-Asparaginyl-Arginine [extracellular space] <=> H+ [cytosol] + Asparaginyl-Asparaginyl-Arginine [cytosol]
   Genes: SLC15A1 or SLC15A2

1790. Transport of AsnCysCys, Extracellular
   H+ [extracellular space] + Asparaginyl-Cysteinyl-Cysteine [extracellular space] <=> H+ [cytosol] + Asparaginyl-Cysteinyl-Cysteine [cytosol]
   Genes: SLC15A1 or SLC15A2

1791. Transport of AsnMetPro, Extracellular
   H+ [extracellular space] + Asparaginyl-Methionyl-Proline [extracellular space] <=> H+ [cytosol] + Asparaginyl-Methionyl-Proline [cytosol]
   Genes: SLC15A1 or SLC15A2

1792. Transport of AsnPheAsp, Extracellular
   H+ [extracellular space] + Asparaginyl-Phenylalanyl-Aspartate [extracellular space] <=> H+ [cytosol] + Asparaginyl-Phenylalanyl-Aspartate [cytosol]
   Genes: SLC15A1 or SLC15A2

1793. Transport of AsnPheCys, Extracellular
   H+ [extracellular space] + Asparaginyl-Phenylalanyl-Cysteine [extracellular space] <=> H+ [cytosol] + Asparaginyl-Phenylalanyl-Cysteine [cytosol]
   Genes: SLC15A1 or SLC15A2

1794. Transport of AsntyrGly, Extracellular
   H+ [extracellular space] + Asparaginyl-Tyrosyl-Glycine [extracellular space] <=> H+ [cytosol] + Asparaginyl-Tyrosyl-Glycine [cytosol]
   Genes: SLC15A1 or SLC15A2

1795. Transport of AsntyrPhe, Extracellular
   H+ [extracellular space] + Asparaginyl-Tyrosyl-Phenylalanine [extracellular space] <=> H+ [cytosol] + Asparaginyl-Tyrosyl-Phenylalanine [cytosol]
   Genes: SLC15A1 or SLC15A2

1796. Transport of AsntyrThr, Extracellular
   H+ [extracellular space] + Asparaginyl-Tyrosyl-Threonine [extracellular space] <=> H+ [cytosol] + Asparaginyl-Tyrosyl-Threonine [cytosol]
   Genes: SLC15A1 or SLC15A2

1797. Transport of AspAlaArg, Extracellular
   H+ [extracellular space] + Asparaginyl-Alanyl-Arginine [extracellular space] <=> H+ [cytosol] + Asparaginyl-Alanyl-Arginine [cytosol]
   Genes: SLC15A1 or SLC15A2

1798. Transport of AspAsnGlu, Extracellular
   H+ [extracellular space] + Aspartyl-Asparaginyl-Glutamate [extracellular space] <=> H+ [cytosol] + Aspartyl-Asparaginyl-Glutamate [cytosol]
   Genes: SLC15A1 or SLC15A2

1799. Transport of AspGlu, Extracellular
   H+ [extracellular space] + Aspartyl-Glutamate [extracellular space] <=> H+ [cytosol] + Aspartyl-Glutamate [cytosol]
   Genes: SLC15A1 or SLC15A2

1800. Transport of AspGluPro, Extracellular
   H+ [extracellular space] + Aspartyl-Glutamyl-Proline [extracellular space] <=> H+ [cytosol] + Aspartyl-Glutamyl-Proline [cytosol]
   Genes: SLC15A1 or SLC15A2

1801. Transport of AspGluTrp, Extracellular
   H+ [extracellular space] + Aspartyl-Glutamyl-Tryptophan [extracellular space] <=> H+ [cytosol] + Aspartyl-Glutamyl-Tryptophan [cytosol]
   Genes: SLC15A1 or SLC15A2

1802. Transport of AspHisCys, Extracellular
   H+ [extracellular space] + Aspartyl-Histidyl-Cysteine [extracellular space] <=> H+ [cytosol] + Aspartyl-Histidyl-Cysteine [cytosol]
   Genes: SLC15A1 or SLC15A2

1803. Transport of AspHisPro, Extracellular
   H+ [extracellular space] + Aspartyl-Histidyl-Proline [extracellular space] <=> H+ [cytosol] + Aspartyl-Histidyl-Proline [cytosol]
   Genes: SLC15A1 or SLC15A2

1804. Transport of AspLysGlu, Extracellular
   H+ [extracellular space] + Aspartyl-Lysyl-Glutamate [extracellular space] <=> H+ [cytosol] + Aspartyl-Lysyl-Glutamate [cytosol]
   Genes: SLC15A1 or SLC15A2

1805. Transport of AspLysHis, Extracellular
   H+ [extracellular space] + Aspartyl-Lysyl-Histidine [extracellular space] <=> H+ [cytosol] + Aspartyl-Lysyl-Histidine [cytosol]
   Genes: SLC15A1 or SLC15A2

1806. Transport of AspMetAsp, Extracellular
   H+ [extracellular space] + Aspartyl-Methionyl-Aspartate [extracellular space] <=> H+ [cytosol] + Aspartyl-Methionyl-Aspartate [cytosol]
   Genes: SLC15A1 or SLC15A2

1807. Transport of AspProLys, Extracellular
   H+ [extracellular space] + Aspartyl-Prolyl-Lysine [extracellular space] <=> H+ [cytosol] + Aspartyl-Prolyl-Lysine [cytosol]
   Genes: SLC15A1 or SLC15A2

1808. Transport of AspValAsn, Extracellular
   H+ [extracellular space] + Aspartyl-Valyl-Asparagine [extracellular space] <=> H+ [cytosol] + Aspartyl-Valyl-Asparagine [cytosol]
   Genes: SLC15A1 or SLC15A2

1809. Transport of CysAsnMet, Extracellular
   H+ [extracellular space] + Cystyl-Asparaginyl-Methionine [extracellular space] <=> H+ [cytosol] + Cystyl-Asparaginyl-Methionine [cytosol]
   Genes: SLC15A1 or SLC15A2

1810. Transport of CysAspPhe, Extracellular
   H+ [extracellular space] + Cystyl-Aspartyl-Phenylalanine [extracellular space] <=> H+ [cytosol] + Cystyl-Aspartyl-Phenylalanine [cytosol]
   Genes: SLC15A1 or SLC15A2

1811. Transport of CysCys, Extracellular
   H+ [extracellular space] + Cystyl-Cysteine [extracellular space] <=> H+ [cytosol] + Cystyl-Cysteine [cytosol]
   Genes: SLC15A1 or SLC15A2

1812. Transport of CysGlnMet, Extracellular
   H+ [extracellular space] + Cystyl-Glutaminyl-Methionine [extracellular space] <=> H+ [cytosol] + Cystyl-Glutaminyl-Methionine [cytosol]
   Genes: SLC15A1 or SLC15A2

1813. Transport of CysGluHis, Extracellular
   H+ [extracellular space] + Cystyl-Glutamyl-Histidine [extracellular space] <=> H+ [cytosol] + Cystyl-Glutamyl-Histidine [cytosol]
   Genes: SLC15A1 or SLC15A2

1814. Transport of CysGluTrp, Extracellular
   H+ [extracellular space] + Cystyl-Glutamyl-Tryptophan [extracellular space] <=> H+ [cytosol] + Cystyl-Glutamyl-Tryptophan [cytosol]
   Genes: SLC15A1 or SLC15A2

1815. Transport of CysLeuThr, Extracellular
   H+ [extracellular space] + Cystyl-Leucyl-Threonine [extracellular space] <=> H+ [cytosol] + Cystyl-Leucyl-Threonine [cytosol]
   Genes: SLC15A1 or SLC15A2

1816. Transport of CysSerMet, Extracellular
   H+ [extracellular space] + Cystyl-Seryl-Methionine [extracellular space] <=> H+ [cytosol] + Cystyl-Seryl-Methionine [cytosol]
   Genes: SLC15A1 or SLC15A2

1817. Transport of CystyrAsn, Extracellular
   H+ [extracellular space] + Cystyl-Tyrosyl-Asparagine [extracellular space] <=> H+ [cytosol] + Cystyl-Tyrosyl-Asparagine [cytosol]
   Genes: SLC15A1 or SLC15A2

1818. Transport of GlnAsnGln, Extracellular
   H+ [extracellular space] + Glutaminyl-Asparaginyl-Glutamine [extracellular space] <=> H+ [cytosol] + Glutaminyl-Asparaginyl-Glutamine [cytosol]
   Genes: SLC15A1 or SLC15A2

1819. Transport of GlnHisHis, Extracellular
   H+ [extracellular space] + Glutaminyl-Histidyl-Histidine [extracellular space] <=> H+ [cytosol] + Glutaminyl-Histidyl-Histidine [cytosol]
   Genes: SLC15A1 or SLC15A2

1820. Transport of GlnHisLys, Extracellular
   H+ [extracellular space] + Glutaminyl-Histidyl-Lysine [extracellular space] <=> H+ [cytosol] + Glutaminyl-Histidyl-Lysine [cytosol]
   Genes: SLC15A1 or SLC15A2